Text mining of the figure suggests these Homo sapiens genes: MATN1, SLC25A1, OFCC1, RBM14, MFAP1, WDTC1

Caption: Pantothenate and CoA biosynthetic pathways. (A) Pantothenate biosynthetic pathway in S. enterica serovar Typhimurium. (B) CoA biosynthetic pathway in E. coli. Where known, the genes encoding the products catalyzing each step are indicated.
Paper: Elevated Levels of Ketopantoate Hydroxymethyltransferase (PanB) Lead to a Physiologically Significant Coenzyme A Elevation in Salmonella enterica Serovar Typhimurium. Aileen Rubio, et al. J Bacteriol. 2002 May;184(10):2827-2832. PMC135036, F1
Pathway figure: Pantothenate and CoA biosynthetic pathways
